Pathway figure: Schematic presentation of a possible mechanism by which GTPP potentiates NGF-induced neurite outgrowth
Paper: Green Tea Polyphenols Potentiate the Action of Nerve Growth Factor to Induce Neuritogenesis: Possible Role of Reactive Oxygen Species. Usha Gundimeda, et al. J Neurosci Res. ;88(16):3644-3655. PMC2965808, F10
Possible Homo sapiens genes, matched automatically to the figure's text: MAPK3, GAP43, MAPK1, NGF, NTRK1, MAP2K2, NEFL, MAP2K1

Caption: Schematic presentation of a possible mechanism by which GTPP potentiates NGF-induced neurite outgrowth. In this study, we have demonstrated therole of TrkA, ERK and ROS in the GTPP potentiation of NGF action by using appropriate blocking agents. Our hypothesis is that under basal conditions TrkA is phosphorylated at its tyrosine residues, but a phosphotyrosine protein phosphatase deposphorylates TrkA and inhibits its activation and subsequent downstream signaling. GTPP, via ROS generation, inactivates this phosphatase and increases the phosphorylation of TrkA and subsequent activation of ERK. A lack of further increase in NGF-induced ERK activation by GTPP suggests that additional pathways, regulated either by GTPP directly or by ROS generated by GTPP, may complement the ERK pathway to increase the expression of neuronal marker genes and potentiate NGF-induced neuritogenesis.
